Complex: TNFRSF10B-TNFSF10 complex
Species: Homo sapiens
Database: CORUM
Description: Binding of TRAIL (TNFSF10) to the death receptor DR5 (TNFRSF10B) causes cancer cell death by inducing apoptosis via the death receptor signaling cascade.
Synonyms: TRAIL-DR5 complex
Functions: tumor necrosis factor receptor superfamily complex; apoptotic process; tumor necrosis factor-mediated signaling pathway
Cell line: MCF-10A cells
Purification: coimmunoprecipitation
Reference: PMID 27542249

Subunits (2):
- TNFRSF10B (TNF receptor superfamily member 10b): Tumor necrosis factor receptor superfamily member 10B
- TNFSF10 (TNF superfamily member 10): Tumor necrosis factor ligand superfamily member 10
